Reaction: 2-methylpropanoyl-CoA (MNXM1104531) + 7 malonyl-CoA (MNXM1106093) + 21 H(+) (MNXM1) + 9 NADPH (MNXM738702) + 5 (R)-methylmalonyl-CoA (MNXM738783) = 12 CO2 (MNXM13) + 9 NADP(+) (MNXM5) + 6,8a-Seco-6,8a-deoxy-5-oxoavermectin''2b''aglycone (MNXM6946) + 13 CoA (MNXM727276) + 5 H2O (WATER)
Mass and charge balanced.
Compounds:
- 2-methylpropanoyl-CoA (MNXM1104531; chebi:57338), C25H38N7O17P3S, charge -4, SMILES CC(C)C(=O)SCCNC(=O)CCNC(=O)[C@H](O)C(C)(C)COP(=O)([O-])OP(=O)([O-])OC[C@H]1O[C@@H](N2C=NC3=C2N=CN=C3N)[C@H](O)[C@@H]1OP(=O)([O-])[O-]
- malonyl-CoA (MNXM1106093; chebi:57384), C24H33N7O19P3S, charge -5, SMILES CC(C)(COP(=O)([O-])OP(=O)([O-])OC[C@H]1O[C@@H](N2C=NC3=C2N=CN=C3N)[C@H](O)[C@@H]1OP(=O)([O-])[O-])[C@@H](O)C(=O)NCCC(=O)NCCSC(=O)CC(=O)[O-]
- H(+) (MNXM1; mnx:PROTON), H, charge 1, SMILES [H+]
- NADPH (MNXM738702; chebi:57783), C21H26N7O17P3, charge -4, SMILES NC(=O)C1=CN([C@@H]2O[C@H](COP(=O)([O-])OP(=O)([O-])OC[C@H]3O[C@@H](N4C=NC5=C4N=CN=C5N)[C@H](OP(=O)([O-])[O-])[C@@H]3O)[C@@H](O)[C@H]2O)C=CC1
- (R)-methylmalonyl-CoA (MNXM738783; chebi:57326), C25H35N7O19P3S, charge -5, SMILES C[C@H](C(=O)[O-])C(=O)SCCNC(=O)CCNC(=O)[C@H](O)C(C)(C)COP(=O)([O-])OP(=O)([O-])OC[C@H]1O[C@@H](N2C=NC3=C2N=CN=C3N)[C@H](O)[C@@H]1OP(=O)([O-])[O-]
- CO2 (MNXM13; chebi:16526), CO2, charge 0, SMILES O=C=O
- NADP(+) (MNXM5; chebi:58349), C21H25N7O17P3, charge -3, SMILES NC(=O)C1=CC=C[N+]([C@@H]2O[C@H](COP(=O)([O-])OP(=O)([O-])OC[C@H]3O[C@@H](N4C=NC5=C4N=CN=C5N)[C@H](OP(=O)([O-])[O-])[C@@H]3O)[C@@H](O)[C@H]2O)=C1
- 6,8a-Seco-6,8a-deoxy-5-oxoavermectin''2b''aglycone (MNXM6946; chebi:182619), C33H48O8, charge 0, SMILES CC1=C[C@H]2C(=O)O[C@H]3C[C@@H](C/C=C(\C)[C@@H](O)[C@@H](C)/C=C/C=C(\C)[C@]2(O)CC1=O)O[C@]1(C3)C[C@H](O)[C@H](C)[C@@H](C(C)C)O1
- CoA (MNXM727276; chebi:57287), C21H32N7O16P3S, charge -4, SMILES CC(C)(COP(=O)([O-])OP(=O)([O-])OC[C@H]1O[C@@H](N2C=NC3=C2N=CN=C3N)[C@H](O)[C@@H]1OP(=O)([O-])[O-])[C@@H](O)C(=O)NCCC(=O)NCCS
- H2O (WATER; mnx:WATER), H2O, charge 0, SMILES [H]O[H]

The same reaction in each source database:
- ModelSEED: 9 NADPH + 21 H+ + 7 Malonyl-CoA + Isobutyryl-CoA + 5 L-methylmalonyl-CoA = 5 H2O + 9 NADP + 13 CoA + 12 CO2 + 6,8a-Seco-6,8a-deoxy-5-oxoavermectin ''2b'' aglycone

Names: R06482

Source identifiers: ModelSEED rxn15627
MetaNetX MNXR173500
